EutR regulon
Sinorhizobium meliloti 1021, RegPrecise 3

Biological process: Ectoine utilization
Regulator family: GntR/MocR
Regulator locus tag: SMb20426
Regulog: EutR - Rhizobiales
Regulator type: Transcription factor
Size: 14 genes in 3 operons
Method: comparative genomics reconstruction; positions are relative to the first gene's start codon

Regulated operons:
Operon doeX-doeC-doeD-COG604 (Qor)
  Site: TCAAAATCAGCTCAAT at -90 (score 3.6)
  doeX (SMb20425): Transcriptional regulator, AsnC family
  doeC (SMb20424): Succinate-semialdehyde dehydrogenase [NADP+] (EC 1.2.1.16)
  doeD (SMb20423): Gamma-aminobutyrate:alpha-ketoglutarate aminotransferase (EC 2.6.1.19)
  COG604 (Qor) (SMb20422): Quinone oxidoreductase (EC 1.6.5.5)/alcohol dehydrogenase
Operon EutR
  Site: ATTGAGCTGATTTTGA at -135 (score 3.6)
  EutR (SMb20426): Transcriptional regulator of GntR family with aminotransferase-like domain
Operon ehuA-ehuB-ehuC-ehuD-eutA-eutB-eutC-eutD-eutE
  Sites: ATTGTCATGATATTAT at -136 (score 3.1); ATTGACATGATTTGGG at -113 (score 3.6)
  ehuA (SMb20427): ectoine/hydroxyectoine ABC transporter, ATP-binding protein
  ehuB (SMb20428): ectoine/hydroxyectoine ABC transporter, solute-binding protein
  ehuC (SMb20429): ectoine/hydroxyectoine ABC transporter, permease protein EhuC
  ehuD (SMb20430): ectoine/hydroxyectoine ABC transporter, permease protein EhuD
  eutA (SMb20431): ectoine utilization protein, pyridoxal-5'-phosphate-dependent decarboxylase/isomerase
  eutB (SMb20432): ectoine utilization protein, threonine dehydratase (EC 4.3.1.19)
  eutC (SMb20433): ectoine utilization protein EutC
  eutD (SMb20434): ectoine utilization protein EutD, dipeptidase
  eutE (SMb20435): ectoine utilization protein EutE, deacylase
